EF-HAND_CONTAINING_PROTEINS_GROUP_II
Arabidopsis thaliana, PlantGSEA

EF-hand containing proteins ,Group II

Collection: other

Genes (41):
- AT5G22840 (Protein kinase superfamily protein)
- KCO3 (Ca2+ activated outward rectifying K+ channel 3)
- AT5G28340 (Tetratricopeptide repeat (TPR)-like superfamily protein)
- AT1G05150 (Calcium-binding tetratricopeptide family protein)
- UBA1 (ubiquitin-activating enzyme 1)
- APC1 (Mitochondrial substrate carrier family protein)
- FAB1B (phosphatidylinositol-4-phosphate 5-kinase family protein)
- AT3G04860 (hypothetical protein (DUF868))
- AT3G46220 (E3 UFM1-protein ligase-like protein)
- AT2G32450 (Calcium-binding tetratricopeptide family protein)
- AT4G05140 (Nucleoside transporter family protein)
- NAC103 (NAC domain containing protein 103)
- AT5G28380 (Tetratricopeptide repeat (TPR)-like superfamily protein)
- TPLATE (ARM repeat superfamily protein)
- AT2G35380 (Peroxidase superfamily protein)
- FUR1 (Major facilitator superfamily protein)
- OPCL1 (OPC-8:0 CoA ligase1)
- NIG1 (calcium-binding transcription factor NIG1)
- AT1G20490 (AMP-dependent synthetase and ligase family protein)
- AT1G23160 (Auxin-responsive GH3 family protein)
- SAMTL (mitochondrial substrate carrier family protein)
- FIM1 (fimbrin 1)
- AT1G33790 (jacalin lectin family protein)
- AT3G02270 (Trimeric LpxA-like enzyme)
- KCO2 (Ca2+ activated outward rectifying K+ channel 2)
- KCO1 (Outward rectifying potassium channel protein)
- PLC1 (phospholipase C1)
- SAR3 (SUPPRESSOR OF AUXIN RESISTANCE 3)
- AT5G55400 (Actin binding Calponin homology (CH) domain-containing protein)
- APC3 (Mitochondrial substrate carrier family protein)
- AT5G28150 (hypothetical protein (DUF868))
- AT5G54130 (Calcium-binding endonuclease/exonuclease/phosphatase family)
- ENT6 (equilibrative nucleoside transporter 6)
- AT1G44780 (translation initiation factor)
- AT3G44330 (M28 Zn-peptidase nicastrin)
- AT1G02270 (Calcium-binding endonuclease/exonuclease/phosphatase family)
- AT1G21540 (AMP-dependent synthetase and ligase family protein)
- APC2
- AT5G12120 (Ubiquitin-associated/translation elongation factor EF1B protein)
- AT5G21130 (Late embryogenesis abundant (LEA) hydroxyproline-rich glycoprotein family)
- AT1G64850 (Calcium-binding EF hand family protein)
